Equation: phenylacetyl-CoA + glycine = phenylacetylglycine + CoA + H(+)
Left side:
- phenylacetyl-CoA [phenylacetyl-CoA(4−)]: CHEBI:57390; formula C29H38N7O17P3S, charge -4; SMILES CC(C)(COP(=O)([O-])OP(=O)([O-])OC[C@H]1O[C@@H](n2cnc3c(N)ncnc32)[C@H](O)[C@@H]1OP(=O)([O-])[O-])[C@@H](O)C(=O)NCCC(=O)NCCSC(=O)Cc1ccccc1
- glycine [glycine zwitterion]: CHEBI:57305; formula C2H5NO2, charge 0; SMILES [NH3+]CC(=O)[O-]
Right side:
- phenylacetylglycine [phenylacetylglycine(1−)]: CHEBI:60874; formula C10H10NO3, charge -1; SMILES O=C([O-])CNC(=O)Cc1ccccc1
- CoA [coenzyme A(4−)]: CHEBI:57287; formula C21H32N7O16P3S, charge -4; SMILES CC(C)(COP(=O)([O-])OP(=O)([O-])OC[C@H]1O[C@@H](n2cnc3c(N)ncnc32)[C@H](O)[C@@H]1OP(=O)([O-])[O-])[C@@H](O)C(=O)NCCC(=O)NCCS
- H(+) [hydron]: CHEBI:15378; formula H, charge 1; SMILES [H+]
Reaction SMILES (left to right): CC(C)(COP(=O)([O-])OP(=O)([O-])OC[C@H]1O[C@@H](N2C=NC3=C2N=CN=C3N)[C@H](O)[C@@H]1OP(=O)([O-])[O-])[C@@H](O)C(=O)NCCC(=O)NCCSC(=O)CC1=CC=CC=C1.[NH3+]CC(=O)[O-]>>O=C([O-])CNC(=O)CC1=CC=CC=C1.CC(C)(COP(=O)([O-])OP(=O)([O-])OC[C@H]1O[C@@H](N2C=NC3=C2N=CN=C3N)[C@H](O)[C@@H]1OP(=O)([O-])[O-])[C@@H](O)C(=O)NCCC(=O)NCCS.[H+]
Status: approved, chemically balanced.
Specific form of: an acyl-CoA + glycine = an N-acylglycine + CoA + H(+) (RHEA:19869)

Enzymes curated in Swiss-Prot (1 proteins, 1 organisms):
- Bos taurus (Bovine): (O77512; experimental; PMID:1445276)

Literature: PMID:2283662, PMID:457678, PMID:9664233, PMID:1445276

Enzyme classification: EC 2.3.1.192, glycine N-phenylacetyltransferase
Gene Ontology function: GO:0102080 phenylacetyl-coenzyme A:glycine N-acyltransferase activity
Cross-references: Reactome R-HSA-9971063.1; MetaCyc RXN-10821; KEGG R05841
Rhea entry RHEA:27850.
